MNXR165191: reaction in the MetaNetX namespace

Reaction: digitoxin (MNXM1105847) + D-glucose (MNXM1364061) = purpurea glycoside A (MNXM819581) + H2O (WATER)
Mass and charge balanced.
Compounds:
- digitoxin (MNXM1105847; chebi:28544), C41H64O13, charge 0, SMILES C[C@H]1O[C@@H](O[C@H]2[C@@H](O)C[C@H](O[C@H]3[C@@H](O)C[C@H](O[C@H]4CC[C@@]5(C)[C@H](CC[C@@H]6[C@@H]5CC[C@]5(C)[C@@H](C7=CC(=O)OC7)CC[C@]65O)C4)O[C@@H]3C)O[C@@H]2C)C[C@H](O)[C@@H]1O
- D-glucose (MNXM1364061; chebi:4167), C6H12O6, charge 0, SMILES OC[C@H]1OC(O)[C@H](O)[C@@H](O)[C@@H]1O
- purpurea glycoside A (MNXM819581; metacycM:CPD-22610), C47H74O18, charge 0, SMILES C[C@H]1O[C@@H](O[C@H]2CC[C@@]3(C)[C@H](CC[C@@H]4[C@@H]3CC[C@]3(C)[C@@H](C5=CC(=O)OC5)CC[C@]43O)C2)C[C@H](O)[C@@H]1O[C@H]1C[C@H](O)[C@H](O[C@H]2C[C@H](O)[C@H](O[C@@H]3O[C@H](CO)[C@@H](O)[C@H](O)[C@H]3O)[C@@H](C)O2)[C@@H](C)O1
- H2O (WATER; mnx:WATER), H2O, charge 0, SMILES [H]O[H]
EC numbers: 3.2.1.M23

The same reaction in each source database:
- MetaCyc RXN-20983: purpurea glycoside A + H2O => digitoxin + D-glucopyranose
